Organism: Hordeum vulgare (Barley)

Member: Lichenase-2, UniProt P12257, EC 3.2.1.73
  Hydrolysis of (1->4)-beta-D-glucosidic linkages in beta-D-glucans containing (1->3)- and (1->4)-bonds.
  Function: Functions in plant cell wall hydrolysis during mobilization of the endosperm in germinating grain or during the growth of vegetative tissues.

Pathway: beta-D-glucan degradation (glycan metabolism) in Hordeum vulgare (Barley).
